MNXR122011: dihydrolipoyl dehydrogenase

Reaction: NADH (MNXM10) + H(+) (MNXM1) + a [BCAA dehydrogenase E2 protein] N6-lipoyl-L-lysine (MNXM727567) = an [apo BCAA dehydrogenase E2 protein] N6-dihydrolipoyl-L-lysine (MNXM727564) + NAD(+) (MNXM8)
Mass and charge balanced.
Compounds:
- NADH (MNXM10; chebi:57945), C21H27N7O14P2, charge -2, SMILES NC(=O)C1=CN([C@@H]2O[C@H](COP(=O)([O-])OP(=O)([O-])OC[C@H]3O[C@@H](N4C=NC5=C4N=CN=C5N)[C@H](O)[C@@H]3O)[C@@H](O)[C@H]2O)C=CC1
- H(+) (MNXM1; mnx:PROTON), H, charge 1, SMILES [H+]
- a [BCAA dehydrogenase E2 protein] N6-lipoyl-L-lysine (MNXM727567; metacycM:BCAA-dehydrogenase-lipoyl), C15H26N2O2S2*2, charge 0, SMILES [*]CC(=O)[C@H](CCCCNC(=O)CCCC[C@H]1CCSS1)N[*]
- an [apo BCAA dehydrogenase E2 protein] N6-dihydrolipoyl-L-lysine (MNXM727564; metacycM:BCAA-dehydrogenase-DH-lipoyl), C15H28N2O2S2*2, charge 0, SMILES [*]CC(=O)[C@H](CCCCNC(=O)CCCCC(S)CCS)N[*]
- NAD(+) (MNXM8; chebi:57540), C21H26N7O14P2, charge -1, SMILES NC(=O)C1=CC=C[N+]([C@@H]2O[C@H](COP(=O)([O-])OP(=O)([O-])OC[C@H]3O[C@@H](N4C=NC5=C4N=CN=C5N)[C@H](O)[C@@H]3O)[C@@H](O)[C@H]2O)=C1
EC numbers: 1.8.1.4 (dihydrolipoyl dehydrogenase)

The same reaction in each source database:
- MetaCyc RXN-7716: a [2-oxoglutarate dehydrogenase E2 protein] N6-dihydrolipoyl-L-lysine + NAD+ => a [2-oxoglutarate dehydrogenase E2 protein] N6-lipoyl-L-lysine + NADH + H+
- MetaCyc RXN-7719: an [apo BCAA dehydrogenase E2 protein] N6-dihydrolipoyl-L-lysine + NAD+ <=> a [BCAA dehydrogenase E2 protein] N6-lipoyl-L-lysine + NADH + H+
